PPP3CB: innate immunity interactions
Curated in InnateDB. Organism: Homo sapiens.

Complex of 12 interactors (physical association). anti tag coimmunoprecipitation, epithelial cell, embryonic kidney cell line, PMID 21903422
Complex of 15 interactors (physical association). anti tag coimmunoprecipitation, epithelial cell, embryonic kidney cell line, PMID 21903422
PPP3CB interacts with ELAVL1 (physical association; PPP3CB rna). anti bait coimmunoprecipitation, epithelial cell, cervical cancer cell line, PMID 19322201